Uncharacterized transporter YeaV (yeaV, b1801, UniProt P0ABD1)

Organism: Escherichia coli K-12 MG1655
Location: Cell inner membrane; Multi-pass membrane protein (Probable)
General function: Involved in transporter activity
Specific function: Probable transporter whose substrate is unknown. Is not involved in aerobic D-malate transport